Caption: Postulated metabolic pathway of anhydrocinnzeylanine in human liver microsomes.
Paper: Metabolism of Diterpenoids Derived from the Bark of Cinnamomum cassia in Human Liver Microsomes. Su Min Choi, et al. Pharmaceutics. 2021 Aug;13(8):1316. PMC8400920, F6
Pathway figure: Metabolism of Diterpenoids Derived from the Bark of Cinnamomum cassia in Human Liver Microsomes
